MNXR171176: reaction in the MetaNetX namespace

Reaction: NADH + rifampicin + FADH2-C4alpha-hydroperoxide = FADH2 + H(+) + rifampicin hemiaminal + NAD(+) + H2O
Mass and charge balanced.
Compounds:
- NADH (MNXM10; chebi:57945), C21H27N7O14P2, charge -2, SMILES NC(=O)C1=CN([C@@H]2O[C@H](COP(=O)([O-])OP(=O)([O-])OC[C@H]3O[C@@H](N4C=NC5=C4N=CN=C5N)[C@H](O)[C@@H]3O)[C@@H](O)[C@H]2O)C=CC1
- rifampicin (MNXM740424; chebi:71365), C43H58N4O12, charge 0, SMILES CO[C@H]1/C=C/O[C@@]2(C)OC3=C(C)C([O-])=C4C(O)=C(NC(=O)/C(C)=C\C=C\[C@H](C)[C@H](O)[C@@H](C)[C@@H](O)[C@@H](C)[C@H](OC(C)=O)[C@@H]1C)C(/C=N/N1CC[NH+](C)CC1)=C(O)C4=C3C2=O
- FADH2-C4alpha-hydroperoxide (MNXM746846; chebi:142775), C27H33N9O17P2, charge -2, SMILES CC1=CC2=C(C=C1C)N(C[C@H](O)[C@H](O)[C@H](O)COP(=O)([O-])OP(=O)([O-])OC[C@H]1O[C@@H](N3C=NC4=C3N=CN=C4N)[C@H](O)[C@@H]1O)C1=NC(=O)NC(=O)C1(OO)N2
- FADH2 (MNXM1105762; chebi:58307), C27H33N9O15P2, charge -2, SMILES CC1=CC2=C(C=C1C)N(C[C@H](O)[C@H](O)[C@H](O)COP(=O)([O-])OP(=O)([O-])OC[C@H]1O[C@@H](N3C=NC4=C3N=CN=C4N)[C@H](O)[C@@H]1O)C1=C(N2)C(=O)NC(=O)N1
- H(+) (MNXM1; mnx:PROTON), H, charge 1, SMILES [H+]
- rifampicin hemiaminal (MNXM746822; chebi:142729), C43H56N4O13, charge -2, SMILES CO[C@H]1/C=C/O[C@@]2(C)OC3=C(C2=O)C2=C(C(=O)C(O)(NC(=O)/C(C)=C\C=C\[C@H](C)[C@H](O)[C@@H](C)[C@@H](O)[C@@H](C)[C@H](OC(C)=O)[C@@H]1C)C(/C=N/N1CCN(C)CC1)=C2[O-])C([O-])=C3C
- NAD(+) (MNXM8; chebi:57540), C21H26N7O14P2, charge -1, SMILES NC(=O)C1=CC=C[N+]([C@@H]2O[C@H](COP(=O)([O-])OP(=O)([O-])OC[C@H]3O[C@@H](N4C=NC5=C4N=CN=C5N)[C@H](O)[C@@H]3O)[C@@H](O)[C@H]2O)=C1
- H2O (WATER; mnx:WATER), H2O, charge 0, SMILES [H]O[H]

The same reaction in each source database:
- Rhea 58716: FADH2-C4alpha-hydroperoxide + rifampicin + NADH = rifampicin hemiaminal + FADH2 + NAD(+) + H2O + H(+)
